IFI44 (Homo sapiens): relations recorded in Comparative Toxicogenomics Database
This database curates links between chemicals and genes. Its gene-to-gene pairs are inferred by rule, often only because both genes are linked to the same chemical, so the cited papers may not show a direct effect.

IFI44 has its expression controlled by BMP4 [PMID 34480604]; EGF [PMID 34480604]; FGF2 [PMID 34480604]; FGF9 [PMID 34480604]; INHBA [PMID 34480604].
IFI44 has its state changed by AQP7 [PMID 11972053, 32406909]; AQP9 [PMID 11972053, 19341753, 32406909]; AS3MT [PMID 28537708, 32406909]; CTSL [PMID 23968587, 32406909]; GSTO1 [PMID 16930657, 32406909]; PNP [PMID 12928150, 19248796, 32406909]; SLCO1B1 [PMID 16479312, 32406909].
IFI44 is affected by (-)-demecolcine [PMID 23649840]; (-)-epigallocatechin 3-gallate [PMID 32512070]; 17beta-estradiol [PMID 19484750, 19619570, 21185374]; 2,2',4,4'-Tetrabromodiphenyl ether [PMID 23146750]; 2,3,7,8-tetrachlorodibenzodioxine [PMID 17942748, 19619570, 34747641]; 6alpha-methylprednisolone [PMID 19192274]; CHIR 99021 [PMID 34480604]; Copper [PMID 20971185]; L-ascorbic acid 2-phosphate [PMID 34480604]; N(alpha)-methyl-L-tryptophan [PMID 31054353]; Nicotine [PMID 23825647]; Resveratrol [PMID 23557933]; S-(1,2-dichlorovinyl)-L-cysteine [PMID 35811015]; Vincristine [PMID 23649840]; XAV939 [PMID 34480604]; aflatoxin B1 [PMID 19770486, 27153756]; all-trans-retinoic acid [PMID 16249480, 23830798, 33167477]; aristolochic acid A [PMID 33212167]; arotinoid acid [PMID 34480604]; arsenite(3-) [PMID 32406909]; azathioprine [PMID 19192274]; benzo[a]pyrene [PMID 20713471, 21569818, 30453624]; bisphenol A [PMID 31601247]; bortezomib [PMID 20977926]; cadmium atom [PMID 24376830].
IFI44 is affected by cobalt dichloride [PMID 19320972]; cortisol [PMID 34480604]; cyclosporin A [PMID 20106945, 22147139, 33631201]; deguelin [PMID 33512557]; diclofenac [PMID 19192274, 35537566]; dimethylarsinous acid [PMID 23876855]; doxorubicin [PMID 29803840]; formaldehyde [PMID 28937961]; fulvestrant [PMID 31601247]; hydroquinone [PMID 31256213]; iohexol [PMID 29705293]; iopamidol [PMID 29705293]; lipopolysaccharide [PMID 22687549, 26582142, 27339419, 28070326, 35811015]; methotrexate [PMID 19192274]; nickel atom [PMID 24768652, 25583101]; nickel sulfate [PMID 22714537]; paracetamol [PMID 21420995, 29067470, 33387578]; pentanal [PMID 26079696]; perfluorooctane-1-sulfonic acid [PMID 27153767]; perfluorooctanoic acid [PMID 37738295]; picoxystrobin [PMID 33512557]; prednisolone [PMID 19192274]; silicon dioxide [PMID 22300531, 25351596, 25895662]; sodium arsenite [PMID 23876855, 29319823, 34032870]; sodium aurothiomalate [PMID 19192274].
IFI44 is affected by sulforaphane [PMID 31838189]; temozolomide [PMID 31758290]; thifluzamide [PMID 33512557]; tofacitinib [PMID 25487280].
IFI44 is in a complex with G3BP1.